Reaction: LJC 10,627 + H2O = Substituted beta-amino acid
Not balanced or not checked.
Compounds:
- LJC 10,627 (MNXM168234; sabiorkM:27137)
- H2O (WATER; mnx:WATER), H2O, charge 0, SMILES [H]O[H]
- Substituted beta-amino acid (MNXM740674; sabiorkM:6865)

The same reaction in each source database:
- SABIO-RK: H2O + LJC 10,627 = Substituted beta-amino acid

Names: beta-lactamase
EC numbers: 3.5.2.6 (beta-lactamase)
Source identifiers: SABIO-RK 11882
MetaNetX MNXR130880
